Hormone supply to the pituitary gland: A comprehensive investigation of female-related tumors (Review)
Hormone supply to the pituitary gland: A comprehensive investigation of female-related tumors (Review). Wenxiu Tian, et al. Int J Mol Med. 2022 Oct;50(4):122. PMC9387558, F1

Summary of GH-related molecular mechanisms. GH is regulated by GHRH and SST. GH promotes EMT and induces WNT signaling pathway to promote the proliferation and invasion of breast cancer. In addition, GH also promotes lipolysis through ERK signaling pathways. GH, growth hormone; GHRH, growth hormone-releasing hormone; SST, somatostatin; EMT, epithelial-mesenchymal transition; SGA, small for gestational age; GHR, growth hormone receptor; IGF-1, insulin-like growth factor-1; PKC, protein kinase C; HSL, hormone-sensitive lipase.

Automatic matches of the figure's words to Homo sapiens gene names (unchecked): CDH1, GHRH, SST, JAK2, GHR, IGF1
